Limonene and pinene degradation in Xylella fastidiosa
Subsystem of Oliveira2022 - GSM Model of the Xylella fastidiosa’s_iMS508 (BioModels MODEL2205020002), a genome-scale metabolic model of Xylella fastidiosa. It holds 4 reactions and 1 gene.

- trans-2-Methyl-5-isopropylhexa-2,5-dienoyl-CoA + H2O ⇌ 3-Hydroxy-2,6-dimethyl-5-methylene-heptanoyl-CoA in the cytoplasmic. trans-2-Methyl-5-isopropylhexa-2,5-dienoyl-CoA+H2O<=>3-Hydroxy-2,6-dimethyl-5-methylene-heptanoyl-CoA (EC 4.2.1.17), encoded by B9J09_RS09120. KEGG R06412.
- cis-2-Methyl-5-isopropylhexa-2,5-dienoyl-CoA + H2O ⇌ 3-Hydroxy-2,6-dimethyl-5-methylene-heptanoyl-CoA in the cytoplasmic. cis-2-Methyl-5-isopropylhexa-2,5-dienoyl-CoA+H2O<=>3-Hydroxy-2,6-dimethyl-5-methylene-heptanoyl-CoA (EC 4.2.1.17), encoded by B9J09_RS09120. KEGG R06411.
- (4R)-7-Hydroxy-4-isopropenyl-7-methyl-2-oxo-oxepanone ⇌ (3R)-3-Isopropenyl-6-oxoheptanoate in the cytoplasmic. (4R)-7-Hydroxy-4-isopropenyl-7-methyl-2-oxo-oxepanone<=>(3R)-3-Isopropenyl-6-oxoheptanoate (EC 1.14.13.105), no gene assigned. KEGG R09392.
- (4S)-7-Hydroxy-4-isopropenyl-7-methyl-2-oxo-oxepanone ⇌ (3S)-3-Isopropenyl-6-oxoheptanoate in the cytoplasmic. (4S)-7-Hydroxy-4-isopropenyl-7-methyl-2-oxo-oxepanone<=>(3S)-3-Isopropenyl-6-oxoheptanoate (EC 1.14.13.105), no gene assigned. KEGG R09391.